Model depicting relationship between genes and mechanisms that influence Arabidopsis interaction with the green peach aphid
Arabidopsis thaliana—Myzus persicae interaction: shaping the understanding of plant defense against phloem-feeding aphids. Joe Louis, et al. Front Plant Sci. 2013;4:213. PMC3696735, F2

Model depicting relationship between genes and mechanisms that influence Arabidopsis interaction with the green peach aphid. Green peach aphid (GPA) salivary secretions contain effectors that promote infestation, as well as elicitors (e.g., Mp10 and Mp42) that are recognized by the host to turn on defense responses. GPA infestation on the shoot results in the induction of LOX5 expression in roots and a concomitant increase in the levels of LOX5-derived oxylipins (e.g., 9-HOD). LOX5 expression is likely induced by a GPA infestation-induced factor that is translocated from the leaves to the roots. The LOX5-derived oxylipins are transported from the roots to the shoots where one or more of these oxylipins stimulate expression of the defense regulatory gene, PAD4. A PAD4-dependent mechanism adversely impacts GPA settling, feeding and fecundity on Arabidopsis. PAD4 expression is further stimulated by the trehalose (Tre) metabolic pathway. GPA infestation results in the elevated expression of TPS11, which encodes an enzyme with Trehalose-6-phosphate (T6P) synthase and T6P phosphatase activities that is required for promoting PAD4 expression in GPA-infested plants. TPS11 also promotes accumulation of starch at the expense of sucrose (Suc), which is a major feeding stimulant, thereby generating a secondary sink that is detrimental to the insect's ability to colonize Arabidopsis. TPS11 and PAD4 are also required for accumulation of an antibiosis factor in the petiole exudates that limits insect fecundity. However, the GPA has evolved mechanisms that over time spent on the plant suppress this TPS11/PAD4-determined antibiosis activity. The GPA has also evolved to utilize one or more of the 9-LOX-derived oxylipins, or products thereof, as cues to stimulate feeding from phloem and xylem, and enhance fecundity. These oxylipins, which are consumed by the insect from the plant, likely induce changes in the GPA gene expression/physiology, thus allowing the insect to overcome and/or bypass plant defenses and adapt to the host plant. Salicylic acid (SA) signaling through NPR1 is also stimulated in GPA-infested plants. In plant-pathogen interaction, the PAD4 protein functions along with its interacting partner EDS1 in an amplification loop that promotes SA synthesis, leading to activation of SA dependent defenses. SA in turn amplifies PAD4 and EDS1 expression, thus resulting in positive amplification of this PAD4/EDS1-SA loop in plant defense against pathogens. Although EDS1 expression and SA signaling are activated in GPA-infested Arabidopsis, genetic studies confirm that SA and EDS1 are not required for controlling GPA infestation on Arabidopsis. Quite to the contrary, SA by antagonizing the jasmonic acid (JA; active form is JA-Isoleucine [JA-Ile]) signaling mechanism likely facilitates GPA infestation. JA, which is synthesized by the 13-LOX pathway, is required for controlling severity of GPA infestation. JA promotes the accumulation of Nδ-acetylornithine, camalexin and indole-glucosinolates, which are detrimental to GPA. Expression of PAD3, which is involved in camalexin synthesis and some genes involved in glucosinolate synthesis (e.g., CYP79B2 and CYP81F2) are negatively regulated by the small RNA gene-silencing mechanism involving DCL1, HYL1, HENT1, HST, SE, and AGO1. Oxylipins synthesized by the α DOX1 pathway and reactive oxygen species (ROS) produced by the NADPH oxidase RBOHD are also involved in controlling GPA infestation. H2O2 promotes callose deposition and thus likely contributes to phloem occlusion and plant defense against GPA. ROS's could also impinge on other signaling/defense mechanisms. Ethylene signaling through ETR1 and EIN2 has also been implicated in Arabidopsis defense against GPA. The ethylene inducible MYB44 gene is required for controlling GPA infestation. MYB44 is required for promoting EIN2 expression in response to harpin treatment, which also induces resistance against GPA in Arabidopsis. The ethylene- and harpin-inducible MYB15, MYB51, and MYB73 genes were required for harpin-induced resistance against GPA. By contrast, since mutations in the ethylene- and harpin-inducible MYB30, MYB108, ZFP6, and RAP2.6L genes enhanced the effect of harpin on controlling GPA infestation, these genes are shown as factors that facilitate GPA infestation. The relationship between many of these different pathways/mechanisms remains to be studied. All genes/proteins are in blue and signaling molecules are in yellow boxes. Red lines/arrows indicate steps/mechanisms that facilitate GPA infestation, while black lines indicate steps that contribute to defense. Lines ending with a perpendicular bar are indicative of a repressive effect.

Text mining of the figure suggests these Homo sapiens genes: HENMT1, TREH, FGF4, CD302, AGO1, NPR1
